MNXR168603: reaction in the MetaNetX namespace

Reaction: (R)-carnitine (MNXM1105737) + (2E)-butenoyl-CoA (MNXM1363936) = O-(2E)-butenoyl-(R)-carnitine (MNXM44992) + CoA (MNXM727276)
Mass and charge balanced.
Compounds:
- (R)-carnitine (MNXM1105737; chebi:16347), C7H15NO3, charge 0, SMILES C[N+](C)(C)C[C@H](O)CC(=O)[O-]
- (2E)-butenoyl-CoA (MNXM1363936; chebi:57332), C25H36N7O17P3S, charge -4, SMILES C/C=C/C(=O)SCCNC(=O)CCNC(=O)[C@H](O)C(C)(C)COP(=O)([O-])OP(=O)([O-])OC[C@H]1O[C@@H](N2C=NC3=C2N=CN=C3N)[C@H](O)[C@@H]1OP(=O)([O-])[O-]
- O-(2E)-butenoyl-(R)-carnitine (MNXM44992; chebi:84898), C11H19NO4, charge 0, SMILES C/C=C/C(=O)O[C@H](CC(=O)[O-])C[N+](C)(C)C
- CoA (MNXM727276; chebi:57287), C21H32N7O16P3S, charge -4, SMILES CC(C)(COP(=O)([O-])OP(=O)([O-])OC[C@H]1O[C@@H](N2C=NC3=C2N=CN=C3N)[C@H](O)[C@@H]1OP(=O)([O-])[O-])[C@@H](O)C(=O)NCCC(=O)NCCS

The same reaction in each source database:
- Rhea 45052: (2E)-butenoyl-CoA + (R)-carnitine = O-(2E)-butenoyl-(R)-carnitine + CoA
